wingless-type MMTV integration site family, member 2 (WNT2)
Organism: Homo sapiens

Receptors in cell-cell communication lists:
FZD 1-10: listed by Kirouac 2010